CENP-A containing chromatin assembly (GO:0034080)
Organism: Schizosaccharomyces pombe
Type: Gene Ontology causal activity model
Gene products: cnl2, cnp1, fta1, fta2, fta3, fta4, fta6, fta7, hrp1, mal2, mis15, mis16, mis17, mis18, mis19, mis20, mis6, scm3, sim3, sim4

Steps, upstream to downstream:
1. chromatin-protein adaptor activity, enabled by CENP-A recruiting complex (made of mis16, mis18, mis19, mis20) [PMID 24774534]
   happens during: mitotic S phase
   occurs in: chromosome, centromeric core domain
   part of: CENP-A containing chromatin assembly [PMID 15369671]
   is constitutively upstream of step 2 (scm3 histone chaperone activity) [PMID 24774534]

2. histone chaperone activity, enabled by scm3 [PMID 19217404]
   happens during: mitotic S phase
   occurs in: chromosome, centromeric core domain
   part of: CENP-A containing chromatin assembly [PMID 19217403, PMID 19217404]
   is constitutively upstream of step 7 (cnp1 centromeric DNA binding) [PMID 19217404]

3. protein binding, enabled by mis6 [PMID 10864871]
   happens during: mitotic S phase
   occurs in: chromosome, centromeric core domain [PMID 10766735]
   part of: CENP-A containing chromatin assembly [GO_REF:0000002, GO_REF:0000033, PMID 10864871, PMID 15369671]
   is causally upstream of, positive effect (+) step 7 (cnp1 centromeric DNA binding) [PMID 10864871]

4. histone chaperone activity, enabled by sim3 [PMID 18158900, PMID 23089178]
   happens during: mitotic S phase
   occurs in: chromatin
   part of: CENP-A containing chromatin assembly [GO_REF:0000033, PMID 18158900]
   is constitutively upstream of step 7 (cnp1 centromeric DNA binding) [PMID 18158900, PMID 23089178]

5. activity of Mis6-Sim4 complex (made of cnl2, fta1, fta2, fta3, fta4, fta6, fta7, mal2, mis15, mis17, mis6, sim4) [GO_REF:0000002]
   happens during: mitotic S phase
   occurs in: CENP-A containing chromatin
   part of: CENP-A containing chromatin assembly
   is causally upstream of, positive effect (+) step 7 (cnp1 centromeric DNA binding) [GO_REF:0000002]

6. histone chaperone activity, enabled by hrp1 [GO_REF:0000051]
   happens during: mitotic S phase
   occurs in: condensed chromosome, centromeric region [PMID 15908586]
   part of: CENP-A containing chromatin assembly [PMID 28904333]
   directly positively regulates (+) step 7 (cnp1 centromeric DNA binding) [GO_REF:0000051]

7. centromeric DNA binding, enabled by cnp1 [GO_REF:0000050]
   happens during: mitotic S phase
   occurs in: CENP-A containing chromatin [PMID 17677001]
   part of: kinetochore assembly [GO_REF:0000033]